Target: USP54
Organism: Homo sapiens
Identifier: Q70EL1
Protein name: Ubiquitin carboxyl-terminal hydrolase 54

Regulation collected from pathway and interaction resources:
AR (Androgen receptor) regulates transcription of USP54 [HTRIdb; PMID 20610535]
FOXP3 (Forkhead box protein P3) regulates transcription of USP54 [HTRIdb; PMID 20554955]
Binding partners, no direction known: ATN1 [HPRD, SPIKE; PMID 16713569]; ATXN1 [HPRD, HuRI, IntAct, Lit-BM-17, SPIKE; PMID 16713569, 32296183, 32814053]; ATXN1L [HuRI, Lit-BM-17; PMID 16713569]

Intercellular roles and location: intracellular